Events in order:
1. Molecular initiating event: Inhibition, Aromatase [molecular level]
2. Key event: Reduction, 17beta-estradiol synthesis by the undifferentiated gonad [cellular level]
3. Key event: Increased, Differentiation to Testis [tissue level]
4. Key event: Increased, Male Biased Sex Ratio [population level]
5. Adverse outcome: Decrease, Population growth rate [population level]

Causal links:
- Inhibition, Aromatase -> Reduction, 17beta-estradiol synthesis by the undifferentiated gonad (adjacent, evidence high)
- Reduction, 17beta-estradiol synthesis by the undifferentiated gonad -> Increased, Differentiation to Testis (adjacent, evidence moderate)
- Increased, Differentiation to Testis -> Increased, Male Biased Sex Ratio (adjacent, evidence high)
- Increased, Male Biased Sex Ratio -> Decrease, Population growth rate (adjacent, evidence low)
- Inhibition, Aromatase -> Increased, Differentiation to Testis (non-adjacent, evidence high)
- Inhibition, Aromatase -> Increased, Male Biased Sex Ratio (non-adjacent, evidence moderate)

Prototypical stressors: Fadrozole (CAS 102676-47-1); Letrozole (CAS 112809-51-5, 102676-47-1); Exemestane (CAS 107868-30-4); Stressor:292 Clotrimazole; Prochloraz (CAS 67747-09-5)

Taxa (evidence): zebrafish (high), Oreochromis niloticus (high), Chinook salmon (low), fathead minnow (low), European sea bass (low)
Life stages: Development (high)
Sex: Unspecific (high)

Name: Aromatase inhibition leads to male-biased sex ratio via impacts on gonad differentiation
Adverse outcome pathway 346, AOP-Wiki
OECD status: WPHA/WNT Endorsed

Abstract:
This adverse outcome pathway links inhibition of aromatase activity in teleost fish during gonadogenesis to increased differentiation to testis resulting in a male-biased sex ratio in the population, and ultimately, reduced population sustainability. Most gonochoristic fish species develop either as males or females and do not change sex throughout their life span. However, in species where sexual differentiation is controlled at least to some degree by environmental factors, there can be a window of development during gonadal differentiation that is sensitive to a variety of exogenous conditions, including exposure to some chemicals. For example, treatment with sex steroids in conjunction with the period of sexual differentiation has been showed to favor ovary or testis development in fish exposed to estrogens or androgens, respectively. Altered synthesis and regulation of endogenous steroids can also affect sexual differentiation in fish. In most vertebrate taxa, aromatase (cytochrome P450 [CYP]19a1) is the rate-limiting enzyme for the conversion of 17β-estradiol (E2) from testosterone (T). Endocrine-active chemicals such as fadrozole, letrozole and exemestane (pharmaceuticals) or prochloraz and propiconazole (fungicides) inhibit aromatase activity. Exposure of some fish species to aromatase inhibitors during sex differentiation can reduce endogenous E2 synthesis, thereby resulting in phenotypic males, the default sex in the absence of estrogen signaling during gonadal differentiation. Given the critical role of female fecundity in determining total numbers of offspring, the resultant male-biased sex ratio can reduce population size, especially if sustained over multiple generations.

Background:
In fish sexual differentiation occurs post hatch and can be influenced by exogenous factors such as chemicals, temperature, pH, population density, social cues and more. As a result, the gonadal sex phenotype in oviparous fish can be altered by environmental conditions experienced during development, particularly in conjunction with sexual differentiation (Scholz and Klüver, 2009). At this stage, the bipotential gonad can differentiate to either testes or ovaries depending both on genetic and environmental factors (Strüssmann and Nakamura, 2002). Sex steroids are among the factors that influence sex differentiation in non-mammalian vertebrates; in many fish species exogenous androgens and estrogens act, respectively, to enhance the development of testes and ovaries in exposed animals (Nakamura 2010). In teleost fish, the relative balance between endogenous estrogens and androgens during sexual differentiation is critical to ensuring normal sex ratios and, ultimately, viable populations. Various homeostatic mechanisms ensure that steroid biosynthesis is appropriately controlled during development. A key biosynthetic enzyme is CYP19a1 (aromatase), which is responsible for the conversion of C19 androgens (e.g., T) to C18 estrogens (e.g., E2) in brain and gonadal tissues of vertebrates (Payne and Hales, 2004; Simpson et al. 1994). In fish, there are two CYP19a1 isoforms, with CYP19a1a mostly expressed in the gonads and CYP19a1b largely expressed in the brain (Callard et al. 2001).
Since the mid-90s, there has been concern about the potential impacts of endocrine disrupting chemicals (EDCs) in fish and wildlife. Many EDCs can exert effects in early life stages that can lead to potential impacts at the population level. For example, some chemicals have been shown to alter the sexual phenotype of fish by affecting steroidogenic enzymes such as aromatase. Inhibition of CYP19a1 expression or activity can alter the production of estrogens in developing gonads, affecting processes such as gonadal differentiation. In many fish species the “default” gonad type is testes, so when estrogen signaling is reduced there is a resultant bias toward male-biased sex ratios (Guiguen et al. 2010). When male biased sex ratios occur, the number of breeding females can decrease over time and have negative impacts on population growth and sustainability. The present AOP provides the evidence framework of the negative impacts of aromatase inhibition at early developmental stages of teleost fish during the critical period of sexual differentiation and how this could lead to population-level effects.

Development strategy:
Work on this AOP initially was conducted by Mr. Santana-Rodriguez under the supervision of Dr. Daniel Villeneuve, a leader in the field of AOP development. Dr. Gerald Ankley also contributed to AOP development, particularly at later stages of the effort. Dr. Ankley is experienced with AOP development, and is a widely-recognized international expert concerning the effects of EDCs on fish. The AOP is based on published peer-reviewed literature derived from focused searches guided by the expertise of the authors. Ms. Kathleen Jensen, who also has worked for many years on EDCs/fish endocrinology, provided a secondary QA review of key papers supporting the AOP.

Evidence for chemical initiation (Inhibition, Aromatase):
Characterization of chemical properties: Chemicals are known to inhibit aromatase activity through two primary molecular mechanisms. Steroid-like structures can inhibit the enzyme at its active site, with structures having ∆4 positioned double bonds generally acting as stronger inhibitors than those with ∆5 positioned double bonds (Petkov et al. 2009). Non-steroidal aromatase inhibitors generally act by interfering with electron transfer via the cytochrome P450 heme group of the aromatase enzyme, with greater nucleophilicity of the heteroatom contributing to greater potency as an inhibitor (Petkov et al. 2009). Petkov et al. (Petkov et al. 2009) have provided a detailed analysis of structural categorization of chemicals as potential steroidal or non-steroidal aromatase inhibitors.

Regulatory relevance (Decrease, Population growth rate):
Maintenance of sustainable fish and wildlife populations (i.e., adequate to ensure long-term delivery of valued ecosystem services) is a widely accepted regulatory goal upon which risk assessments and risk management decisions are based.

Overall assessment:
See details below.

Domain of applicability:
Life Stage
The life stage to which this AOP applies is developing embryos/juveniles during gonadal differentiation. Since the sexually dimorphic expression of aromatase has been shown to play a crucial role in the differentiation to testis vs ovary of the undifferentiated bipotential gonad (Guiguen et al. 2010), the AOP is applicable to the stage of development during which aromatase might influence this process. The precise timing of the sensitive period relevant to this AOP will vary by species, but the AOP is not applicable to differentiated juveniles or to adults.
Studies with zebrafish (Danio rerio) have shown that both brain and gonadal aromatase expression can be observed at 20 days post-fertilization (dpf) with an increase in expression at 25 dpf in fish destined to become females, coinciding with the onset of gonadal differentiation period (Lau et al. 2016). In Nile tilapia (Oreochromis niloticus), aromatase expression can be observed as early as 3-4 dpf with an increase in expression starting at 11 dpf in genetic females (Kwon et al. 2001). Additionally, it has been shown that the period of 7-14 dpf is the most sensitive to chemical inhibition of CYP19a1 activity, and a continuous exposure of 2-3 weeks is sufficient for the masculinization of the majority of genetic female tilapia (Kwon et al. 2000). This clearly indicates alteration of differentiation from ovary to testis results during sex differentiation (OECD 2011).
Sex
The molecular initiating event for this AOP occurs during gonad differentiation. Therefore, the AOP is only applicable to sexually undifferentiated individuals.
Taxonomic
Most evidence for the taxonomic applicability of this AOP comes from species in the class Osteichthyes. Aromatase itself is well conserved among vertebrates (e.g., Wilson et al. 2005; LaLone et al. 2018). However, the degree to which aromatase and subsequent production of endogenous estrogens such as E2 are involved in sex determination or sexual differentiation varies with species. Many fish, amphibian, and reptile species have environmental sex determination, and regulation of aromatase expression and sex steroids profiles are closely tied to sex-determining environmental factors (Angelopoulou et al. 2012). Alternatively, vertebrates that largely rely on genetic sex determination (birds, mammals) would be anticipated to be less vulnerable to effects of aromatase inhibitors during gonad differentiation, although there remains compelling evidence for an important role of steroid signaling during the process (Angelopoulou et al. 2012). Overall, regardless of differing roles for aromatase in sexual differentiation, expression appears universal among vertebrates during this life stage (Angelopoulou et al. 2012; Sarre et al. 2004; Uller and Helantera, 2011; Ramsey and Crews, 2009). Thus, in principle, components of the present AOP may have some degree of applicability to all vertebrates. Given the substantial diversity of sex determination and differentiation strategies in fish, amphibians and reptiles (including those from closely related phylogenetic groups; Sarre et al. 2004; Angelopoulou et al. 2012), quantiative sensitivity, and taxonomic domain of appicability of the present AOP are hard to generalize, although there is reason to believe it should have broad applicability in bony fishes.

Essentiality of the key events:
Direct support for the essentiality of several of the key events in the AOP has been provided by gene modification/knockout studies of the cyp19a1 gene in zebrafish and Nile tilapia. Specifically:
- Lau et al. (2016) generated insertion/deletion mutations in the zebrafish cyp19a1a gene using TALEN (transcription activator-like effector nuclease) and CRISPR (clustered regularly interspaced short palindromic repeats)/Cas9 approaches. All mutant cyp19a1a-/- fish developed as males. Histological examination (at 120 dpf) of the cyp1a1a-/- mutants showed that they exhibited normal spermatogenesis in the testis with no observable difference between the wild type (+/+) and heterozygous (+/-) males. To confirm the necessity of E2 synthesis for ovarian differentiation, they performed an experiment to "rescue" the phenotype of cyp19a1a mutants by E2 treatment (0.05, 0.50 and 5.00 nM) encampassing the period of gonadal differentiation (15–30 days pdf). Treatment with the estrogen resulted in normal functioning ovaries with fully developed perinucleolar oocytes and small amount of stromal tissue, even in some individuals at the lowest E2 concentration (0.05 nM). This supports the essentiality of aromatase inhibition relative to E2 synthesis reduction as a critical step for testis differentiation.
- In a similar study also with zebrafish, Muth-Köhne et al. (2016) generated cyp19a1a and cyp19a1b gene mutant lines and a cyp19a1a;cyp19a1b double-knockout line using TALENs. All cyp19a1a mutants and cyp19a1a;cyp19a1b double mutants developed as males, whereas cyp1a1b double mutant (-/-) had a 1:1 sex ratio similar to the wild type controls. This again supports the essentiality of gonadal aromatase inhibition for testis differentiation that would lead to a male biased sex ratio. Additionally, a small rescue experiment performed using E2 on all male mutant cyp1a1a-/- indicated that E2 treatment could restore a near normal sex ratio (9 females among 14 fish).
- Studies in Nile tilapia similar to those conducted in zebrafish were described by Zhang et al. (2017), who worked with genetic female mutants for cypa19a and cyp19a1b. Results showed that all cyp19a1a+/- XX and cyp19a1a+/+ XX fish developed as females, whereas all cyp19a1a-/- XX and cyp19a1a-/- XY fish developed as males, based on gonad differentiation. The cyp19a1a-/- XX tilapia shifted to the male pathway as early as 5 dph and ultimately were fertile. This again provides strong support for the critical role of gonadal aromatase relative to ovarian development.
Key Event | Evidence | Essentiality/Assessment
Inhibition, Aromatase | strong | There is good evidence from gene knockout experiments of the two different isoforms of aromatase that support the specificity of gonadal aromatase inhibition for the subsequent key events to occur.
E2 Synthesis by the undifferentiated gonad | weak | There is evidence from a stop (by cyp19a1 knockout) and recovery (through compensation) experiment where E2 can rescue the sex ratio altered due to the gonadal aromatase gene knockout suggesting that E2 depletion is necessary for the subsequent key events to occur.
Differentiation to Testis | strong | By definition, differentiation to testis is required for a male reproductive phenotype.
Male Biased Sex Ratio | moderate | Breeding females (and both sexes) are necessary for population sustainability. A male biased sex population suggests a reduced offspring production and consequentially reduced population sustainability.
Population Sustainability | n/a | This is the terminal key event in the AOP. Its essentiality for progression to downstream events in the sequence cannot be evaluated.

Weight of evidence:
Biological Plausibility
Aromatase catalyzes the conversion of T to E2, so the biological plausibility of aromatase inhibition leading to reductions in available E2 is clear. Additionally, the role of E2 as a major regulator of normal female gonad development is well documented (Gorelick et al. 2011; Guiguen et al. 2010). The link between E2 reductions leading to increased differentiation of the bipotential gonad to testis is highly plausible. As E2 signaling is reduced, ER responsive genes required for ovarian differentiation will be downregulated in the bipotential gonad resulting in a default development of testes (Yin et al. 2017; Zhang et al. 2017). Therefore, it is plausible that E2 reduction in the undifferentiated gonad at the onset of sexual differentiation would promote testis formation. The direct link between increased differentiation to testis leading to a male biased sex ratio is also well supported by biological plausibility. If the conditions that favor a male producing phenotype (in this case, the aromatase inhibitor) overlap with the critical period of sex differentiation in a given population, it is reasonable that relatively more male offspring will be produced (D'Cotta et al., 2001, Kwon et al., 2000; Luzio et al. 2016). Therefore, exposure of sensitive species to aromatase inhibition for an extended period of time during reproducitve development plausibly would result in a male-biased population. Empirical evidence supporting the direct link between male biased cohorts and a reduced population sustainability in fish species is limited. However, biased sex ratios can definitely impact fish populations (Marty et al. 2017). For example, a male-biased sex ratio would logically lead to a reduction in the number of breeding females such that over time decreases in offspring would result in population declines (Brown et al. 2015; Grayson et al. 2014). Miller et al. (2022) recently developed a model specifically designed to capture the effects of male-biased sex ratios on population trajectories in fathead minnows (Pimephales promelas).
Concordance of Dose Response Relationships
There have been a number of in vitro and in vivo studies, primarily in fish, that have examined the effects of known aromatase inhibitors on different key events in the AOP. Most of these studies only measured one key event in the AOP so cannot be directly used to explore dose-response concordance between key events.
The differential sensitivity to inhibition of aromatase is most easily measured in vitro. Doering et al. (2019b) determined the effects of different concentrations of several known aromatase inhibitors (e.g., fadrozole, prochloraz) on brain aromatase activity in a taxonomically-diverse set of fish species, and found that while absolute potency of the chemicals varied across species, rank order potency of the test chemicals was generally similar. Importantly, relative potencies measured in vitro reflected those observed in in vivo studies such as those described below, thus providing indirect evidence of dose concordance between the MIE and downstream Key Events.
There have been several in vivo studies evaluating the effects of varying degrees of aromatase inhibition on different key events in the AOP. However, there are limitations to these studies in the context of determining dose-dependency across all key events in the AOP. For example, E2 levels typically have not been or measured or determined at a time relevant to gonadal differentiation. However, a few have measured multiple key events, although typically only at one time point. One study assessed dose-reponse relationships between different concentrations of the model aromatase inhibitor exemestane and expression of the enzyme. Immunohistochemical analyses revealed that gonad tissue of Nile tilapia (Oreochromis niloticus) exposed from 9-35 days post-hatch (dph) to 100, 500, 1000 and 2000 μg/g feed had no cross-reaction with P450arom at the three highest doses, but gonad tissue samples exhibited a strong immunopositive responses against P450arom at a lower dose of exemestane (100 μg/g feed), similar to the differentiating ovaries of the control fish (Ruksana et al. 2010). No ovarian development was noted in fish in the 500, 1000 and 2000 mg/kg treatments, and the 1000 and 2000 treatments resulted in 100% phenotypic males.
Uchida et al. (2004) evaluated two key events in the AOP in an experiment with fadrozole using zebrafish genetic females exposed from 15-40 dph via the diet. They observed ovarian transition to testis in all exposed animals, culminating in 62.5, 100 and 100% males in 10, 100 and 1000 mg/kg treatments, respectively.
Another study showed a dose-dependent rate of increased differentiation to testes in zebrafish exposed from 0-63 dph to different concentrations of fadrozole (10, 32, 100 ug/L) via the water (Muth-Köhne et al. 2016).
The most commonly reported dose response relationship for this AOP was for the non-adjacent relationship between aromatase inhibition and an increased male biased sex ratio. For example, Nile tilapia, zebrafish, fathead minnow (Pimephales promelas), bluegill (Lepomis macrochirus), yellow catfish (Pelteobagrus fulvidraco) and Japanese flounder (Paralichthys olivaceus) exposed to different concentrations of known aromatase inhibitors (exemestane, fadrozole, letrozole, prochloraz) via the diet or water reported dose-dependent increases in the relative number of males (Kwon et al. 2000; Kitano et al. 2000; Thorpe et al. 2011; Holbech et al. 2012; Gao et al. 2010; Shen et al. 2013).
Finally, there are models that demonstrate a dose-dependent decrease in population size corresponding with an increasing proportion of males in zebrafish and fathead minnows (Brown et al. 2015; Miller et al. 2022).
Temporal Concordance
Because this AOP involves actions during a specific development transition from an undifferentiated to differentiated gonad, the temporal concordance of the events is implicit. A male biased sex ratio cannot be observed until the population has undergone sexual differentiation. Likewise, reproduction and associated population growth rate cannot be assessed until the animals achieve sexual maturity.
Consistency
There have been a number of in vitro and in vivo studies, primarily in fish, that have examined the effects of known aromatase inhibitors on different key events in the AOP. Some of these studies measured only one key event in the AOP and/or employed just a single dose of a given stressor, so cannot be directly used to explore dose-response concordance. However, even with these limitations, they demonstrate that the overall AOP is consistent with expectations in a variety of species exposed to known chemical inhibitors of aromatase (see Dose Concordance table). For example, studies with chinook salmon (Oncorhynchus tshawytscha), Japanese fugu (Takifugu rubripes), Japanese medaka (Oryzias latipes), Nile tilapia, zebrafish, fathead minnow, bluegill, yellow catfish and Japanese flounder exposed to known aromatase inhibitors (exemestane, fadrozole, letrozole, prochloraz) via the diet or water during sexual differentiation have reported increases in differentiation to testis and/or the relative number of males (Piferrer et al. 1994; Kwon et al. 2000; Rashid et al. 2007; Kitano et al. 2000; Thorpe et al. 2011; Thresher et al. 2011; Holbech et al. 2012; Gao et al. 2010; Shen et al. 2013).
Male-biased sex ratios are not specific to this AOP. Many of the key events included overlap with another AOP (#376) linking activation of the androgen receptor to male biased sex ratios.
Uncertainties, inconsistencies, and data gaps
Currently the major uncertainty in this AOP is the biological linkage between E2 synthesis reduction by the undifferentiated gonad leading to an increased, differentiation to testis. Biological plausibility connections have been established, but experimental measurements of E2 during the particular period of differentiation are lacking. Also, as noted in the Domain of Applicability section, the taxonomic range of applicability of the AOP is uncertain.

Known modulating factors:
Modulating Factor (MF) | Influence or Outcome | KER(s) involved
| |

Quantitative considerations:
There is not yet a sufficient quantitative understanding of this overall AOP to predict the degree to which aromatase inhibition would result in population-level impacts. That said, there are models available suitable for the quantitative prediction of changes in E2 levels caused by degree of aromatase inhibition in some small fish species (Conolly et al. 2018; Doering et al. 2019a), as well as the effects of different (male-biased) sex ratios on fathead minnow population size (Miller et al. 2022). However, there currently are no quantitative data/models relating reductions in E2 to the degree of (increased) differentiation to male gonads and/or male-biased cohorts of fish.

Potential applications:
Altered sex ratios in fish can be a useful diagnostic endpoint for identifying EDCs both in field and lab settings. For example, the Fish Sexual Development Test (FSDT) has formally been adopted by the Organisation of Economic Cooperation and Development (OECD) as a test guideline (No. 234) for the detecting EDCs (OECD, 2011b). The FDST is conducted in zebrafish during early development, including sexual differentiation, and uses gonadal differentiation and skewed sex ratios to detect estrogen, androgen and steroidogenesis activity of test chemicals (Dang & Kienzler 2019). This AOP directly supports the mechanistic basis for assays such as the FDST. The AOP also supports the use of in vitro assays that measure aromatase inhibition by test chemicals as a basis for predicting apical impacts on fish (e.g., Conolly et al. 2018; Doering et al. 2019a; 2019b).

References:
Angelopoulou, R., Lavranos, G., & Manolakou, P. (2012). Sex determination strategies in 2012: towards a common regulatory model?. Reproductive biology and endocrinology : RB&E, 10, 13. https://doi.org/10.1186/1477-7827-10-13
Brown, A. R., Owen, S. F., Peters, J., Zhang, Y., Soffker, M., Paull, G. C., Hosken, D. J., Wahab, M. A., & Tyler, C. R. (2015). Climate change and pollution speed declines in zebrafish populations. Proceedings of the National Academy of Sciences of the United States of America, 112(11), E1237–E1246. https://doi.org/10.1073/pnas.1416269112
Conolly, R.B., G.T. Ankley, W.-Y. Cheng, M.L. Mayo, D.H. Miller, E.J. Perkins, D.L. Villeneuve and K.H. Watanabe. 2017. Quantitative adverse outcome pathways and their application to predictive toxicology. Environ. Sci. Technol. 51, 4661-4672.
D'Cotta, H., Fostier, A., Guiguen, Y., Govoroun, M., & Baroiller, J. F. (2001). Aromatase plays a key role during normal and temperature-induced sex differentiation of tilapia Oreochromis niloticus. Molecular reproduction and development, 59(3), 265–276. https://doi.org/10.1002/mrd.1031
Dang, Z., & Kienzler, A. (2019). Changes in fish sex ratio as a basis for regulating endocrine disruptors. Environment international, 130, 104928. https://doi.org/10.1016/j.envint.2019.104928
Doering, J.A., D.L. Villeneuve, K.A. Fay, E.C. Randolph, K.M. Jensen, M.D. Kahl, C.A. LaLone and G.T. Ankley. (2019b). Differential sensitivity to in vitro inhibition of cytochrome P450 aromatase (CYP19) activity among 18 freshwater fishes. Toxicol. Sci. 170, 394-403.
Doering, J.A., D.L. Villeneuve, S.T. Poole, B.R. Blackwell, K.M. Jensen, M.D. Kahl, A.R. Kittelson, D.J. Feifarek, C.B. Tilton, C.A. LaLone and G.T. Ankley. (2019a). Quantitative response-response relationships linking aromatase inhibition to decreased fecundity are conserved across three fishes with asynchronous oocyte development. Environ. Sci. Technol. 53, 10470-10578.
Gao, Z.X., Wang H.P., Wallat, G., Yao, H., Rapp, D. , O ’ Bryant, P., MacDonald, R. & Wang, W. (2010). Effects of a non-steroidal aromatase inhibitor on gonadal differentiation of bluegill sunfish Lepomis macrochirus . Aquacult Res , 41 , 1282 – 9 .
Gorelick, D. A., & Halpern, M. E. (2011). Visualization of estrogen receptor transcriptional activation in zebrafish. Endocrinology, 152(7), 2690–2703. https://doi.org/10.1210/en.2010-1257
Grayson, K. L., Mitchell, N. J., Monks, J. M., Keall, S. N., Wilson, J. N., & Nelson, N. J. (2014). Sex ratio bias and extinction risk in an isolated population of Tuatara (Sphenodon punctatus). PloS one, 9(4), e94214. https://doi.org/10.1371/journal.pone.0094214
Guiguen, Y., Fostier, A., Piferrer, F., & Chang, C. F. (2010). Ovarian aromatase and estrogens: a pivotal role for gonadal sex differentiation and sex change in fish. General and comparative endocrinology, 165(3), 352–366. https://doi.org/10.1016/j.ygcen.2009.03.002
Holbech, H., Kinnberg, K. L., Brande-Lavridsen, N., Bjerregaard, P., Petersen, G. I., Norrgren, L., Orn, S., Braunbeck, T., Baumann, L., Bomke, C., Dorgerloh, M., Bruns, E., Ruehl-Fehlert, C., Green, J. W., Springer, T. A., & Gourmelon, A. (2012). Comparison of zebrafish (Danio rerio) and fathead minnow (Pimephales promelas) as test species in the Fish Sexual Development Test (FSDT). Comparative biochemistry and physiology. Toxicology & pharmacology : CBP, 155(2), 407–415. https://doi.org/10.1016/j.cbpc.2011.11.002
Kitano, T., Takamune, K., Nagahama, Y., & Abe, S. I. (2000). Aromatase inhibitor and 17alpha-methyltestosterone cause sex-reversal from genetical females to phenotypic males and suppression of P450 aromatase gene expression in Japanese flounder (Paralichthys olivaceus). Molecular reproduction and development, 56(1), 1–5. https://doi.org/10.1002/(SICI)1098-2795(200005)56:1<1::AID-MRD1>3.0.CO;2-3
Kwon, J. Y., Haghpanah, V., Kogson-Hurtado, L. M., McAndrew, B. J., & Penman, D. J. (2000). Masculinization of genetic female nile tilapia (Oreochromis niloticus) by dietary administration of an aromatase inhibitor during sexual differentiation. The Journal of experimental zoology, 287(1), 46–53.
Kwon, J. Y., McAndrew, B. J., & Penman, D. J. (2001). Cloning of brain aromatase gene and expression of brain and ovarian aromatase genes during sexual differentiation in genetic male and female Nile tilapia Oreochromis niloticus. Molecular reproduction and development, 59(4), 359–370. https://doi.org/10.1002/mrd.1042
Lau, E. S., Zhang, Z., Qin, M., & Ge, W. (2016). Knockout of Zebrafish Ovarian Aromatase Gene (cyp19a1a) by TALEN and CRISPR/Cas9 Leads to All-male Offspring Due to Failed Ovarian Differentiation. Scientific reports, 6, 37357. https://doi.org/10.1038/srep37357
LaLone, C.A., D.L. Villeneuve, J.A. Doering, B.R. Blackwell, T.R. Transue, C.W. Simmons, J. Swintek, S.J. Degitz, A.J. Williams and G.T. Ankley. 2018. Evidence for cross-species extrapolation of mammalian-based high-throughput screening assay results. Environ. Sci. Technol. 52, 13960-13971.
Luzio, A., Matos, M., Santos, D., Fontaínhas-Fernandes, A. A., Monteiro, S. M., & Coimbra, A. M. (2016). Disruption of apoptosis pathways involved in zebrafish gonad differentiation by 17α-ethinylestradiol and fadrozole exposures. Aquatic toxicology (Amsterdam, Netherlands), 177, 269–284. https://doi.org/10.1016/j.aquatox.2016.05.029
Luzio, A., Monteiro, S. M., Rocha, E., Fontaínhas-Fernandes, A. A., & Coimbra, A. M. (2016). Development and recovery of histopathological alterations in the gonads of zebrafish (Danio rerio) after single and combined exposure to endocrine disruptors (17α-ethinylestradiol and fadrozole). Aquatic toxicology (Amsterdam, Netherlands), 175, 90–105. https://doi.org/10.1016/j.aquatox.2016.03.014
Marty, M. S., Blankinship, A., Chambers, J., Constantine, L., Kloas, W., Kumar, A., Lagadic, L., Meador, J., Pickford, D., Schwarz, T., & Verslycke, T. (2017). Population-relevant endpoints in the evaluation of endocrine-active substances (EAS) for ecotoxicological hazard and risk assessment. Integrated environmental assessment and management, 13(2), 317–330. https://doi.org/10.1002/ieam.1887
Miller, D.H., D.L. Villeneuve, K.J. Santana-Rodriguez and G.T. Ankley. 2022. A multi-dimensional matrix model for predicting the effects of male-biased sex ratios on fish populations. Environmental Toxicology and Chemistry. 41, 1066-1077.
Muth-Köhne, E., Westphal-Settele, K., Brückner, J., Konradi, S., Schiller, V., Schäfers, C., Teigeler, M., & Fenske, M. (2016). Linking the response of endocrine regulated genes to adverse effects on sex differentiation improves comprehension of aromatase inhibition in a Fish Sexual Development Test. Aquatic toxicology (Amsterdam, Netherlands), 176, 116–127. https://doi.org/10.1016/j.aquatox.2016.04.018
Nakamura M. (2010). The mechanism of sex determination in vertebrates-are sex steroids the key-factor?. Journal of experimental zoology. Part A, Ecological genetics and physiology, 313(7), 381–398. https://doi.org/10.1002/jez.616
Payne, A. H., & Hales, D. B. (2004). Overview of steroidogenic enzymes in the pathway from cholesterol to active steroid hormones. Endocrine reviews, 25(6), 947–970. https://doi.org/10.1210/er.2003-0030
Piferrer, F., Zanuy, S., Carrillo, M., Solar, I. I., Devlin, R. H., & Donaldson, E. M. (1994). Brief treatment with an aromatase inhibitor during sex differentiation causes chromosomally female salmon to develop as normal, functional males. Journal of Experimental Zoology, 270(3), 255–262. https://doi.org/10.1002/JEZ.1402700304
Ramsey, M., & Crews, D. (2009). Steroid signaling and temperature-dependent sex determination-Reviewing the evidence for early action of estrogen during ovarian determination in turtles. Seminars in cell & developmental biology, 20(3), 283–292. https://doi.org/10.1016/j.semcdb.2008.10.004
Rashid, H., Kitano, H., Lee, K. H., Nii, S., Shigematsu, T., Kadomura, K., Yamaguchi, A., & Matsuyama, M. (2007). Fugu (Takifugu rubripes) sexual differentiation: CYP19 regulation and aromatase inhibitor induced testicular development. Sexual development : genetics, molecular biology, evolution, endocrinology, embryology, and pathology of sex determination and differentiation, 1(5), 311–322. https://doi.org/10.1159/000108935
Ruksana, S., Pandit, N. P., & Nakamura, M. (2010). Efficacy of exemestane, a new generation of aromatase inhibitor, on sex differentiation in a gonochoristic fish. Comparative biochemistry and physiology. Toxicology & Pharmacology : CBP, 152(1), 69–74. https://doi.org/10.1016/j.cbpc.2010.02.014
Sarre, S. D., Georges, A., & Quinn, A. (2004). The ends of a continuum: genetic and temperature-dependent sex determination in reptiles. BioEssays : news and reviews in molecular, cellular and developmental biology, 26(6), 639–645. https://doi.org/10.1002/bies.20050
Scholz, S., & Klüver, N. (2009). Effects of endocrine disrupters on sexual, gonadal development in fish. Sexual development : genetics, molecular biology, evolution, endocrinology, embryology, and pathology of sex determination and differentiation, 3(2-3), 136–151. https://doi.org/10.1159/000223078
Shen, Z. G., Fan, Q. X., Yang, W., Zhang, Y. L., Hu, P. P., & Xie, C. X. (2013). Effects of non-steroidal aromatase inhibitor letrozole on sex inversion and spermatogenesis in yellow catfish Pelteobagrus fulvidraco. The Biological bulletin, 225(1), 18–23. https://doi.org/10.1086/BBLv225n1p18
Simpson, E. R., Mahendroo, M. S., Means, G. D., Kilgore, M. W., Hinshelwood, M. M., Graham-Lorence, S., Amarneh, B., Ito, Y., Fisher, C. R., & Michael, M. D. (1994). Aromatase cytochrome P450, the enzyme responsible for estrogen biosynthesis. Endocrine reviews, 15(3), 342–355. https://doi.org/10.1210/edrv-15-3-342
Strüssmann, C.A. & Nakamura, M. (2002). Morphology, endocrinology, and environmental modulation of gonadal sex differentiation in teleost fishes. Fish Physiology and Biochemistry, 26, 13–29. https://doi.org/10.1023/A:1023343023556
Thorpe, K. L., Marca Pereira, M. L., Schiffer, H., Burkhardt-Holm, P., Weber, K., & Wheeler, J. R. (2011). Mode of sexual differentiation and its influence on the relative sensitivity of the fathead minnow and zebrafish in the fish sexual development test. Aquatic Toxicology, 105(3–4), 412–420. https://doi.org/10.1016/j.aquatox.2011.07.012
Thresher, R., Gurney, R., & Canning, M. (2011). Effects of lifetime chemical inhibition of aromatase on the sexual differentiation, sperm characteristics and fertility of medaka (Oryzias latipes) and zebrafish (Danio rerio). Aquatic toxicology (Amsterdam, Netherlands), 105(3-4), 355–360.
Uchida, D., Yamashita, M., Kitano, T., & Iguchi, T. (2004). An aromatase inhibitor or high water temperature induce oocyte apoptosis and depletion of P450 aromatase activity in the gonads of genetic female zebrafish during sex-reversal. Comparative biochemistry and physiology. Part A, Molecular & integrative physiology, 137(1), 11–20. https://doi.org/10.1016/s1095-6433(03)00178-8
Uller, T., & Helanterä, H. (2011). From the origin of sex-determining factors to the evolution of sex-determining systems. The Quarterly review of biology, 86(3), 163–180. https://doi.org/10.1086/661118
Wilson, J. Y., McArthur, A. G., & Stegeman, J. J. (2005). Characterization of a cetacean aromatase (CYP19) and the phylogeny and functional conservation of vertebrate aromatase. General and comparative endocrinology, 140(1), 74–83. https://doi.org/10.1016/j.ygcen.2004.10.004
Yin, Y., Tang, H., Liu, Y., Chen, Y., Li, G., Liu, X., & Lin, H. (2017). Targeted Disruption of Aromatase Reveals Dual Functions of cyp19a1a During Sex Differentiation in Zebrafish. Endocrinology, 158(9), 3030–3041. https://doi.org/10.1210/en.2016-1865
Zhang, X., Li, M., Ma, H., Liu, X., Shi, H., Li, M., & Wang, D. (2017). Mutation of foxl2 or cyp19a1a Results in Female to Male Sex Reversal in XX Nile Tilapia. Endocrinology, 158(8), 2634–2647. https://doi.org/10.1210/en.2017-00127